MNXR160998: Phospholipase A2 (18:1(9Z)/20:4(5Z,8Z,11Z,14Z)) (phosphatidylethanolamine)

Reaction: Phosphatidylethanolamine(18:1(9Z)/20:4(5Z,8Z,11Z,14Z)) (MNXM1093882) + H2O (WATER) = (5Z,8Z,11Z,14Z)-eicosatetraenoate (MNXM1107770) + 1-Oleoylglycerophosphoethanolamine (Delta 9) (MNXM9584)
Not balanced or not checked.

The same reaction in each source database:
- BiGG PLA2PE_OLE_ARA_c (Phospholipase A2 (18:1(9Z)/20:4(5Z,8Z,11Z,14Z)) (phosphatidylethanolamine)): H+ + Arachidonic acid + 1-Acyl-sn-glycero-3-phosphoethanolamine (n-C18:1) = H2O H2O + Phosphatidylethanolamine(18:1(9Z)/20:4(5Z,8Z,11Z,14Z))
